3-dehydroquinate dehydratase (gene AROD, UniProt Q2NGS8, HMDBP12959); also called 3-dehydroquinase, Type I DHQase, Type I dehydroquinase, DHQ1

Organism: Methanosphaera stadtmanae DSM 3091
EC: 4.2.1.10
Specific function: Involved in the third step of the chorismate pathway, which leads to the biosynthesis of aromatic amino acids. Catalyzes the cis-dehydration of 3-dehydroquinate (DHQ) and introduces the first double bond of the aromatic ring to yield 3-dehydroshikimate.
Domains: DHquinase_I (PF01487)

Pathways:
Biosynthesis of amino acids (map01230); Biosynthesis of secondary metabolites (map01110); chorismate biosynthesis; Phenylalanine, tyrosine and tryptophan biosynthesis (map00400)

Associated metabolites:
D-Erythrose

Gene Ontology:
Biological process: cellular amino acid biosynthetic process; aromatic amino acid family biosynthetic process; chorismate biosynthetic process
Molecular function: 3-dehydroquinate dehydratase activity

References:
PMID 16385054